SibC regulon
Escherichia coli K-12 MG1655, RegulonDB 14.5

Encoded by: sibC
Also called: RygC; QUAD1c; T27; SibC
Regulator type: small RNA
Targets: 1 genes (0 activated, 1 repressed, 0 both)

Regulated transcription units and genes:
- ibsC: ibsC, toxic peptide IbsC
    repressor; weak evidence (inferred from mutant phenotype; inferred from physical interaction). PMID 18710431, 20453032
